# SIX1 (SIX homeobox 1)

Organism: Homo sapiens
Source: CollecTRI2
Regulator class: DNA-binding transcription factor
Content: signed links from curated resources and from text mining of abstracts (ExTRI2); counts in brackets are statements of an increase or a decrease

Activated targets (92):
- GDNF (glial cell derived neurotrophic factor): ExTRI2 (3 up, 0 down); PMID 17300925, 16018995, 29483821, 14673635
- MAPK1 (mitogen-activated protein kinase 1): ExTRI2 (3 up, 0 down); PMID 27900017, 30379332, 32016974
- KRT15 (keratin 15): ExTRI2; PMID 28649419
- MMP2 (matrix metallopeptidase 2): ExTRI2 (4 up, 0 down); PMID 32581547, 28260921, 27847210, 30379332
- ACTA2 (actin alpha 2, smooth muscle): ExTRI2; PMID 16934795
- JAG1 (jagged canonical Notch ligand 1): ExTRI2 (2 up, 0 down); PMID 21302255, 28455376
- MCM6 (minichromosome maintenance complex component 6): ExTRI2; PMID 24970368
- TGFB2 (transforming growth factor beta 2): ExTRI2; PMID 27987372
- GLI1 (GLI family zinc finger 1): ExTRI2; PMID 25816987
- FGF18 (fibroblast growth factor 18): ExTRI2; PMID 36845386
- MYF6 (myogenic factor 6): ExTRI2; PMID 15788460
- BMP4 (bone morphogenetic protein 4): ExTRI2, GEREDB (3 up, 0 down); PMID 12874121, 36845386
- TBX1 (T-box transcription factor 1): ExTRI2; PMID 16530750
- SLC12A2 (solute carrier family 12 member 2): ExTRI2; PMID 15955062
- MIF (macrophage migration inhibitory factor): ExTRI2 (2 up, 0 down); PMID 35420997
- ACTA1 (actin alpha 1, skeletal muscle): ExTRI2; PMID 33631753
- FGF10 (fibroblast growth factor 10): ExTRI2, GEREDB (3 up, 0 down); PMID 12874121, 21385574
- PCNA (proliferating cell nuclear antigen): ExTRI2; PMID 34513929
- SALL1 (spalt like transcription factor 1): ExTRI2 (6 up, 0 down); PMID 16670092, 12783782
- FN1 (fibronectin 1): ExTRI2; PMID 33631753
- ATOH1 (atonal bHLH transcription factor 1): ExTRI2, Pavlidis2021 (4 up, 0 down); PMID 22340499, 31956913
- LFNG (LFNG O-fucosylpeptide 3-beta-N-acetylglucosaminyltransferase): ExTRI2; PMID 14695375
- CCN2 (cellular communication network factor 2): ExTRI2 (3 up, 0 down); PMID 26175950
- OTX1 (orthodenticle homeobox 1): ExTRI2; PMID 14695375
- IRX1 (iroquois homeobox 1): ExTRI2; PMID 30529252
- HK2 (hexokinase 2): ExTRI2; PMID 35527783
- HMX3 (H6 family homeobox 3): ExTRI2; PMID 12874121, 14695375
- SLC2A3 (solute carrier family 2 member 3): ExTRI2 (2 up, 0 down); PMID 32581547, 32201523
- MYC (MYC proto-oncogene, bHLH transcription factor): ExTRI2; PMID 16488997, 20603620
- NOTCH2 (notch receptor 2): ExTRI2; PMID 21302255
- SOX2 (SRY-box transcription factor 2): ExTRI2 (5 up, 1 down); PMID 30723235, 28892484, 31404537, 33723076, 27987372
- MTOR (mechanistic target of rapamycin kinase): ExTRI2 (2 up, 0 down); PMID 27007909, 22197309
- LEPR (leptin receptor): ExTRI2; PMID 29660031
- NR1H2 (nuclear receptor subfamily 1 group H member 2): ExTRI2; PMID 37088973
- SLC2A1 (solute carrier family 2 member 1): ExTRI2; PMID 32399910
- AQP5 (aquaporin 5): ExTRI2; PMID 28649419
- LDHA (lactate dehydrogenase A): ExTRI2 (3 up, 0 down); PMID 32399910, 36937004, 36071678, 35527783
- PDPN (podoplanin): ExTRI2; PMID 27987372
- TGFB1 (transforming growth factor beta 1): ExTRI2 (4 up, 0 down); PMID 34561318, 35432734, 27987372
- PAX3 (paired box 3): ExTRI2 (3 up, 0 down); PMID 15788460, 37366057, 17098221
- MYL11 (myosin light chain 11): ExTRI2; PMID 23613228
- PAX2 (paired box 2): ExTRI2 (2 up, 0 down); PMID 12783782, 17300925
- ATP2A1 (ATPase sarcoplasmic/endoplasmic reticulum Ca2+ transporting 1): ExTRI2; PMID 23613228
- DACH2 (dachshund family transcription factor 2): ExTRI2; PMID 14695375
- TGFBR2 (transforming growth factor beta receptor 2): ExTRI2 (2 up, 0 down); PMID 24574515, 27987372
- VIM (vimentin): ExTRI2 (2 up, 0 down); PMID 31438963, 28388884
- FRZB (frizzled related protein): ExTRI2; PMID 37183792
- BCL2 (BCL2 apoptosis regulator): ExTRI2 (4 up, 0 down); PMID 28260921, 28367243, 24613848
- NR1H3 (nuclear receptor subfamily 1 group H member 3): ExTRI2; PMID 37088973
- PTK2B (protein tyrosine kinase 2 beta): ExTRI2; PMID 27900017
- FGF8 (fibroblast growth factor 8): ExTRI2 (2 up, 1 down); PMID 28892484, 21364285, 31956913, 16530750
- ZEB1 (zinc finger E-box binding homeobox 1): ExTRI2, NTNU Curated (4 up, 0 down); PMID 23943797, 22286765
- MYRF (myelin regulatory factor): ExTRI2; PMID 15788460
- THY1 (Thy-1 cell surface antigen): ExTRI2; PMID 37427884
- NGFR (nerve growth factor receptor): ExTRI2; PMID 27987372
- SLC16A10 (solute carrier family 16 member 10): ExTRI2; PMID 34809717
- TGFBR1 (transforming growth factor beta receptor 1): ExTRI2; PMID 21056993, 23349840
- AKT1 (AKT serine/threonine kinase 1): ExTRI2; PMID 27900017
- VEGFC (vascular endothelial growth factor C): ExTRI2, TRRUST (10 up, 0 down); PMID 22466647, 25142796, 24114014, 30387818, 29798275
- FAT4 (FAT atypical cadherin 4): ExTRI2; PMID 36845386
- EZR (ezrin): ExTRI2, SIGNOR (4 up, 0 down); PMID 16488997, 21874375, 27688241
- FGF3 (fibroblast growth factor 3): ExTRI2 (2 up, 0 down); PMID 12874121, 14695375
- MMP9 (matrix metallopeptidase 9): ExTRI2 (7 up, 0 down); PMID 26490981, 31044528, 27847210, 34513929
- EYA1 (EYA transcriptional coactivator and phosphatase 1): ExTRI2 (4 up, 0 down); PMID 31921695, 20110314, 12783782, 29483821
- CCND1 (cyclin D1): ExTRI2, NTNU Curated (15 up, 0 down); PMID 23527134, 26490981, 24114014, 19726883, 16488997, 27900017, 23636126, 30387818 and 2 more
- BCL2L1 (BCL2 like 1): ExTRI2 (2 up, 0 down); PMID 24613848, 16938278
- FOXN1 (forkhead box N1): ExTRI2; PMID 36026441
- PKM (pyruvate kinase M1/2): ExTRI2; PMID 30962263
- MIR25 (microRNA 25): ExTRI2; PMID 30771307
- OTX2 (orthodenticle homeobox 2): ExTRI2; PMID 14695375
- SOX9 (SRY-box transcription factor 9): ExTRI2; PMID 35432734
- GREM1 (gremlin 1, DAN family BMP antagonist): ExTRI2; PMID 21281623
- MYF5 (myogenic factor 5): ExTRI2 (2 up, 1 down); PMID 25296498, 37267426, 17592144, 12668636
- PAX1 (paired box 1): ExTRI2; PMID 16530750
- FGFR2 (fibroblast growth factor receptor 2): ExTRI2; PMID 36845386, 16442091
- LEP (leptin): ExTRI2; PMID 29660031
- MCM3 (minichromosome maintenance complex component 3): ExTRI2; PMID 24970368
- BARX2 (BARX homeobox 2): ExTRI2; PMID 28649419
- SNAI1 (snail family transcriptional repressor 1): ExTRI2; PMID 32581547
- MYOG (myogenin): ExTRI2, SIGNOR (9 up, 1 down); PMID 9826681, 23079703, 22945933, 20696153, 15788460, 19008232, 11262400, 12668636 and 1 more
- MYOD1 (myogenic differentiation 1): ExTRI2 (8 up, 2 down); PMID 23840772, 25296498, 22945933, 15788460, 23637613, 27849571, 12668636, 11856745 and 1 more
- VEGFA (vascular endothelial growth factor A): ExTRI2 (2 up, 0 down); PMID 28199476
- PAX7 (paired box 7): ExTRI2; PMID 37366057
- ALX3 (ALX homeobox 3): ExTRI2; PMID 30905259
- MIR27A (microRNA 27a): ExTRI2; PMID 26687066
- ACAN (aggrecan): ExTRI2; PMID 35432734
- WNT5A (Wnt family member 5A): ExTRI2; PMID 37815464
- CCNA1 (cyclin A1): ExTRI2, GEREDB (8 up, 0 down); PMID 15123840, 34561318, 19371398, 24025511, 29435409, 20603620
- SRL (sarcalumenin): ExTRI2; PMID 23613228
- ALX1 (ALX homeobox 1): ExTRI2; PMID 30905259
- ALDH1A1 (aldehyde dehydrogenase 1 family member A1): ExTRI2; PMID 27987372
- TSHB (thyroid stimulating hormone subunit beta): ExTRI2; PMID 21129973

Repressed targets (28):
- CASP8 (caspase 8): ExTRI2; PMID 27780136
- ASCL1 (achaete-scute family bHLH transcription factor 1): ExTRI2; PMID 21302255, 17880938
- PTEN (phosphatase and tensin homolog): ExTRI2; PMID 29807230
- SIX4 (SIX homeobox 4): ExTRI2; PMID 20074369
- SHH (sonic hedgehog signaling molecule): ExTRI2; PMID 21385574, 25816987, 20143239
- CDH1 (cadherin 1): ExTRI2, TRRUST (1 up, 6 down); PMID 22286765, 28388884, 24025511, 33631753, 33077306
- EDN1 (endothelin 1): ExTRI2; PMID 28455376
- CASP3 (caspase 3): ExTRI2 (0 up, 3 down); PMID 24114014, 30387818, 27780136
- BAX (BCL2 associated X, apoptosis regulator): ExTRI2; PMID 24613848
- NEUROD1 (neuronal differentiation 1): ExTRI2; PMID 17880938
- BID (BH3 interacting domain death agonist): ExTRI2; PMID 27780136
- FUS (FUS DNA/RNA binding protein): ExTRI2; PMID 34513929
- ATP2A2 (ATPase sarcoplasmic/endoplasmic reticulum Ca2+ transporting 2): ExTRI2; PMID 30771307
- SIX2 (SIX homeobox 2): ExTRI2 (1 up, 1 down); PMID 12783782, 20074369
- BCL2L11 (BCL2 like 11): ExTRI2 (0 up, 2 down); PMID 28260921, 24613848
- RPL26 (ribosomal protein L26): ExTRI2; PMID 26687066
- MYH14 (myosin heavy chain 14): ExTRI2; PMID 23079703
- NEUROG1 (neurogenin 1): ExTRI2; PMID 17880938
- IL6 (interleukin 6): ExTRI2 (1 up, 1 down); PMID 35180623, 31044528
- CASP7 (caspase 7): ExTRI2; PMID 28367243
- CCL2 (C-C motif chemokine ligand 2): ExTRI2; PMID 34513929
- WNT5B (Wnt family member 5B): ExTRI2; PMID 16530750
- TNF (tumor necrosis factor): ExTRI2; PMID 35180623
- CDKN1B (cyclin dependent kinase inhibitor 1B): ExTRI2; PMID 30231237
- UTRN (utrophin): ExTRI2; PMID 29113360
- TP53 (tumor protein p53): ExTRI2 (0 up, 3 down); PMID 29333942, 26687066
- DLX5 (distal-less homeobox 5): ExTRI2 (1 up, 1 down); PMID 30905259, 14695375
- DACH1 (dachshund family transcription factor 1): ExTRI2 (1 up, 1 down); PMID 29333942, 14695375

Targets with no sign in the literature, given a positive sign by the database's default rules (23):
- CDKN2A (cyclin dependent kinase inhibitor 2A): ExTRI2; PMID 26500063
- DUSP6 (dual specificity phosphatase 6): ExTRI2; PMID 22945933, 31956913
- E2F1 (E2F transcription factor 1): ExTRI2; PMID 33495833
- EYA2 (EYA transcriptional coactivator and phosphatase 2): ExTRI2; PMID 35182481
- FGFR1 (fibroblast growth factor receptor 1): ExTRI2; PMID 16442091
- GATA2 (GATA binding protein 2): ExTRI2; PMID 26473286
- GATA3 (GATA binding protein 3): ExTRI2; PMID 26473286, 12874121, 31956913
- GFI1 (growth factor independent 1 transcriptional repressor): ExTRI2; PMID 31956913
- HES1 (hes family bHLH transcription factor 1): ExTRI2; PMID 17880938
- HES5 (hes family bHLH transcription factor 5): ExTRI2; PMID 17880938
- KAT7 (lysine acetyltransferase 7): ExTRI2; PMID 37779410
- MIR7160 (microRNA 7160): ExTRI2; PMID 33686961
- MSX1 (msh homeobox 1): ExTRI2; PMID 26473286
- MYO6 (myosin VI): ExTRI2; PMID 35331717
- NR5A1 (nuclear receptor subfamily 5 group A member 1): ExTRI2; PMID 23987514
- PBX1 (PBX homeobox 1): ExTRI2; PMID 31956913
- POU4F3 (POU class 4 homeobox 3): ExTRI2; PMID 31956913
- SF1 (splicing factor 1): ExTRI2; PMID 23987514
- SOX11 (SRY-box transcription factor 11): ExTRI2; PMID 30529252
- SPIB (Spi-B transcription factor): ExTRI2; PMID 26473286
- TCF7L2 (transcription factor 7 like 2): ExTRI2; PMID 30528456
- VANGL2 (VANGL planar cell polarity protein 2): ExTRI2; PMID 31956913
- ZFPM2 (zinc finger protein, FOG family member 2): ExTRI2; PMID 23987514
